Pathway figure: Interplay between EPEC/EHEC and inflammasome
Paper: Modulation of the Inflammasome Signaling Pathway by Enteropathogenic and Enterohemorrhagic Escherichia coli. Hilo Yen, et al. Front Cell Infect Microbiol. 2016;6:89. PMC4999430, F1
Candidate Homo sapiens genes, from OCR of the figure and alias matching: NLRC4, FADD, NLRP3

Caption: Interplay between EPEC/EHEC and inflammasome. Host cells detect and respond to the cellular disturbance from the T3SS-dependent infection of EPEC and EHEC. The sensing of bacterial presence begins when PRRs on the cell membrane recognize PAMPs (for example. LPS by TLR4). This engagement initiates the activation of NF-κB signaling and allows the production of inflammasomal components, including NLRP3 and Pro-IL-1β. Moreover, the detection of PAMPs also triggers the deubiquitination of NLRP3, readying for the sensor protein to assemble the signature complex of NLRP3/ASC/Caspase-1. In the case of NLRP3, the complex formation also requires a secondary stimuli from the infection (for example, the disruption of membrane integrity by Ehx-toxin or the presence of bacterial-derived DNA:RNA hybrids). NLRC4 initiates the complex assembly after Naip proteins binds to respective ligands. Ultimately, pro-IL-1β is processed to a secretion-competent form. EPEC and EHEC use multiple effectors to interfer NF-κB and inflammasome pathways. Currently, only a limited numbers of effectors known to directly target components of the inflammasome complex; they are NleA, NleB, and NleF. NleA directly interacts with NLRP3 to interrupt ubiquitin modification of NLRP3; NleB may negatively influence FADD/Caspase-8, which enhances NLRP3-inflammasome activity; NleF may potentially disrupt NLRP3-inflammasome by inhibiting Caspase-4 and Caspase-8.
